60kDa lysophospholipase
KEGG ortholog K13278
Symbol: ASPG
EC: 3.1.1.5, 3.1.1.47, 3.5.1.1

Functional classification
KEGG Orthology (KO) > Not Included in Pathway or Brite > Unclassified: metabolism > Enzymes with EC numbers
Enzymes > 3. Hydrolases > 3.1  Acting on ester bonds > 3.1.1  Carboxylic-ester hydrolases > 3.1.1.5  lysophospholipase
Enzymes > 3. Hydrolases > 3.1  Acting on ester bonds > 3.1.1  Carboxylic-ester hydrolases > 3.1.1.47  1-alkyl-2-acetylglycerophosphocholine esterase
Enzymes > 3. Hydrolases > 3.5  Acting on carbon-nitrogen bonds, other than peptide bonds > 3.5.1  In linear amides > 3.5.1.1  asparaginase

Genes in model organisms
Homo sapiens (human): ASPG
Mus musculus (house mouse): Aspg
Drosophila melanogaster (fruit fly): CG6428, CG8526
Caenorhabditis elegans (nematode): C27A7.5
Rattus norvegicus (rat): Aspg
Danio rerio (zebrafish): aspg

Cross-references
GO: 0004622 0003847 0004067

References
Sugimoto H et al. Cloning and expression of cDNA encoding rat liver 60-kDa lysophospholipase containing an asparaginase-like region and ankyrin repeat. J Biol Chem 273:12536-42 (1998) PMID:9575212
